Illustration representing the mechanisms of compound 1-induced human breast cancer cell apoptosis
Dihydrochalcone Derivative Induces Breast Cancer Cell Apoptosis via Intrinsic, Extrinsic, and ER Stress Pathways but Abolishes EGFR/MAPK Pathway. Wasitta Rachakhom, et al. Biomed Res Int. 2019;2019:7298539. PMC6855007, F10

Possible Homo sapiens genes, matched automatically to the figure's text: ATR, ATM, BAD, BID, EGFR
